A compound

[Reactions]
* Coniferyl alcohol <=> this compound (R02596, EC 1.11.1.21, 1.11.1.7)

[Pathways]
* Phenylpropanoid biosynthesis (map00940)
* Metabolic pathways (map01100)
* Biosynthesis of secondary metabolites (map01110)

Name of this compound: Guaiacyl lignin
KEGG compound C15805

[Cross-references]
* PubChem: 47205130
